zinc chloride
Sus scrofa, Comparative Toxicogenomics Database, MeSH C016837

Zinc chloride affects the folding of protein:
- PSP-I (PMID 16819821)

Interactions in context:
- zinc chloride promotes the reaction [PSP-I protein binds to Heparin] (PMID 16819821)
